Variant pathways for the synthesis of m-DAP/lysine in plants and bacteria
l,l-diaminopimelate aminotransferase, a trans-kingdom enzyme shared by Chlamydia and plants for synthesis of diaminopimelate/lysine. Andrea J. McCoy, et al. Proc Natl Acad Sci U S A. 2006 Nov 21;103(47):17909-17914. PMC1693846, F1

Variant pathways for the synthesis of m-DAP/lysine in plants and bacteria. m-DAP/lysine biosynthesis genes present in chlamydiae are boxed. The genes of the upper m-DAP biosynthesis pathway are linked together in the genome of all chlamydiae (Inset) whereas the lower m-DAP homologue, dapF, is unlinked to the upper m-DAP biosynthesis pathway genes.

Automatic matches of the figure's words to Homo sapiens gene names (unchecked): DAP, SLTM, THRB, THRA
